Organism: Aliivibrio fischeri (strain ATCC 700601 / ES114) (Vibrio fischeri)

Sub-pathway: L-methionine from L-homocysteine (MetE route)
Step 1 of 1: 5-methyltetrahydropteroyltriglutamate--homocysteine methyltransferase, gene metE (VF_1721), UniProt Q5E430, EC 2.1.1.14
  5-methyltetrahydropteroyltri-L-glutamate + L-homocysteine = tetrahydropteroyltri-L-glutamate + L-methionine [RHEA:21196]
  Cofactors: Zn(2+)
  Function: Catalyzes the transfer of a methyl group from 5-methyltetrahydrofolate to homocysteine resulting in methionine formation.
  Evidence for the pathway: by sequence model

Sub-pathway: L-methionine from L-homocysteine (MetH route)
Step 1 of 1: Methionine synthase, gene metH (VF_0337), UniProt Q5E814, EC 2.1.1.13
  (6S)-5-methyl-5,6,7,8-tetrahydrofolate + L-homocysteine = (6S)-5,6,7,8-tetrahydrofolate + L-methionine [RHEA:11172]
  Cofactors: methylcob(III)alamin, Zn(2+)
  Function: Catalyzes the transfer of a methyl group from methyl-cobalamin to homocysteine, yielding enzyme-bound cob(I)alamin and methionine. Subsequently, remethylates the cofactor using methyltetrahydrofolate (By similarity).

Pathway: L-methionine biosynthesis via de novo pathway (amino-acid biosynthesis) in Aliivibrio fischeri (strain ATCC 700601 / ES114) (Vibrio fischeri).
